Pathway figure: Steroidogenesis pathway adapted from Hanukoglu () and Taves et al
Paper: Of 11 candidate steroids, corticosterone concentration standardized for mass is the most reliable steroid biomarker of nutritional stress across different feather types. Alexis Will, et al. Ecol Evol. 2019 Oct;9(20):11930-11943. PMC6822065, F3

Caption: Steroidogenesis pathway adapted from Hanukoglu () and Taves et al. (). Hormones quantified are in bold, arrows indicate direction of synthesis from substrate to product
